# The Synthetic Pillararene-based Unimolecular Tubular Channel (PUC) Family (TC 1.D.103)

Transporter Classification Database family. Class 1: Channels/Pores; subclass 1.D: Non-Ribosomally Synthesized Channels.

The Synthetic Pillararene-based Unimolecular Tubular Channel (PUC) Family

Pillararenes are macrocycles that have rigid pillar backbones composed of hydroquinone units linked at the para postitions with methylene groups. This family of rigid molecular tubes provide frameworks for the construction of long tubular structures by the attachment of linear segments of tunable length.These have been used to make transmembrane channels by appending peptides onto the pillararene backbones (see Fig 1a in Chen et al. 2018). Hydrogen bonding among the adjacent peptides enhanced the stability of the tubular conformation in lipid bilayers. The length of the unimolecular pillararene channels with tripeptides can match the thickness of the lipid bilayers. The interaction between the channels and the bilayer can be modulated by alternating the sequences of the peptides or terminal groups. Appropriate modifications allow these channels to be bacterial-specific or mammalian cell-specific (Hurdle et al. 2011). The bacterium-specific channels seem to target phosphatidyl glycerol and other anionic lipids, serving as antibiotics that however are not prone to resistance. The mamalian channels may be specific for phosphatidyl choline and other zwitterionic lipid-containing membranes, and they insert into membranes with high efficiency (Chen et al. 2018). They have been shown to kill certain cancer cells.

A class of artificial K+ channels formed by pillararene-cyclodextrin hybrid molecules have been designed and synthesized (Xin et al. 2019). These channels efficiently insert into lipid bilayers and display high selectivity for K+ over Na+ in fluorescence and electrophysiological experiments. The cation transport selectivity of the artificial channels is tunable by varying the length of the linkers between pillararene and cyclodexrin. The shortest channel (1) showed specific transmembrane transport preferences for K+ in all alkali metal ions (selective sequence: K+ > Cs+ > Rb+ > Na+ >Li+), which is rarely observed in reported artificial K+ channels. The high selectivity for K+ over Na+ ensures specific transmembrane translocation of K+, which can generate a stable membrane potential across lipid bilayers (Xin et al. 2019).